Biotin biosynthesis in Salinispora tropica (strain ATCC BAA-916 / DSM 44818 / JCM 13857 / NBRC 105044 / CNB-440)

Class: Cofactor biosynthesis

Sub-pathway: biotin from 7,8-diaminononanoate
Step 2 of 2: Biotin synthase, gene bioB (Strop_1569), UniProt A4X585, EC 2.8.1.6
  (4R,5S)-dethiobiotin + (sulfur carrier)-SH + 2 reduced [2Fe-2S]-[ferredoxin] + 2 S-adenosyl-L-methionine = (sulfur carrier)-H + biotin + 2 5'-deoxyadenosine + 2 L-methionine + 2 oxidized [2Fe-2S]-[ferredoxin] [RHEA:22060]
  Cofactors: [4Fe-4S] cluster, [2Fe-2S] cluster
  Function: Catalyzes the conversion of dethiobiotin (DTB) to biotin by the insertion of a sulfur atom into dethiobiotin via a radical-based mechanism.
  Evidence for the pathway: by sequence model
